Thermodynamics of the reactions of triose-phosphate isomerase and fructose-bisphosphate aldolase (EC 5.3.1.1&4.1.2.13), NIST TECRDB

D-fructose 1,6-bisphosphate(aq) = 2 glycerone phosphate(aq)
  Utter M.F.; Werkman C.H.; J. Bacteriol.; 42 665 (1941). Method: chemical analysis. Buffer: glycine + NaOH.
  - K' 0.000435, T 278.15 K, pH 9, rating B
  - K' 0.00637, T 313.15 K, pH 9, rating B
  - K' 0.00182, T 298.15 K, pH 9, rating B
D-fructose 1,6-bisphosphate(aq) = 2 glycerone phosphate(aq)
  Meyerhof O.; Lohmann K.; Biochem. Z.; 271 89 (1934). Method: spectrophotometry.
  - K' 0.00018, T 266.15 K, pH 7, rating C
  - K' 0.0015, T 293.15 K, pH 7, rating C
  - K' 0.013, T 333.15 K, pH 7, rating C
  - K' 0.022, T 343.15 K, pH 7, rating C
  - K' 0.0003, T 273.15 K, pH 7, rating C
D-fructose 1,6-bisphosphate(aq) = 2 glycerone phosphate(aq)
  Meyerhof O.; Junowicz-Kocholaty R.; J. Biol. Chem.; 149 71 (1943). Method: chemical analysis and polarimetry.
  - K' 0.0024, T 311.15 K, pH 7, rating B
  - K' 0.002, T 303.15 K, pH 7, rating B
  - K' 0.003, T 313.15 K, pH 7, rating B
  - K' 0.011, T 333.15 K, pH 7, rating B
D-fructose 1,6-bisphosphate(aq) = 2 glycerone phosphate(aq)
  Meyerhof O.; Biochem. Z.; 277 77 (1935). Method: spectrophotometry.
  - K' 0.00032, T 273.15 K, pH 7, rating C
  - K' 0.0015, T 293.15 K, pH 7, rating C
  - K' 0.0064, T 313.15 K, pH 7, rating C
  - K' 0.019, T 333.15 K, pH 7, rating C
  - K' 0.0011, T 293.15 K, pH 7, rating C
  - K' 0.00075, T 293.15 K, pH 7, rating C
  - K' 0.00047, T 293.15 K, pH 7, rating C
  - K' 0.00055, T 293.15 K, pH 7, rating C
  - K' 0.00035, T 293.15 K, pH 7, rating C
  - K' 0.00029, T 293.15 K, pH 7, rating C
  - K' 0.0012, T 333.15 K, pH 7, rating C
  - K' 0.00031, T 293.15 K, pH 7, rating C
  - K' 0.00051, T 293.15 K, pH 7, rating C
  - K' 0.0014, T 293.15 K, pH 7, rating C
  - K' 0.0014, T 313.15 K, pH 7, rating C
  - K' 0.0046, T 333.15 K, pH 7, rating C
  - K' 0.0056, T 333.15 K, pH 7, rating C
  - K' 0.015, T 333.15 K, pH 7, rating C
  - K' 0.0025, T 313.15 K, pH 7, rating C
  - K' 0.00014, T 273.15 K, pH 7, rating C
  - K' 0.0082, T 333.15 K, pH 7, rating C
  - K' 7.1E-05, T 273.15 K, pH 7, rating C
  - K' 0.002, T 313.15 K, pH 7, rating C
  - K' 0.0056, T 313.15 K, pH 7, rating C
  - K' 0.00037, T 293.15 K, pH 7, rating C
  - K' 0.00064, T 293.15 K, pH 7, rating C
D-fructose 1,6-bisphosphate(aq) = 2 glycerone phosphate(aq)
  Meyerhof O.; Lohmann K.; Biochem. Z.; 275 430 (1935). Method: calorimetry. Buffer: phosphate.
  - T 293.15 K, rating C
  - T 313.15 K, rating C